Organism: Homo sapiens

Regulation collected from pathway and interaction resources:
1. IKBKB (Inhibitor of nuclear factor kappa-B kinase subunit beta) inhibits [this gene product] [BioGRID, Cui2007, DIP, HINT, HPRD, HPRD-phos, InnateDB, IntAct, Lit-BM-17, Macrophage, NetPath, PhosphoNetworks, PhosphoPoint, PhosphoSite, REACH, RLIMS-P, SIGNOR, SPIKE, Sparser, Wang, dbPTM, iPTMnet, phosphoELM; PMID 18266324, 19365808, 20167598, 23506214, 24240172, 25979343, 27426725, 35339487, 38131452, 14743216, 18462684, 19666608, 19706536, 20368414, 21423167, 10968790, 10980203, 11583588, 12133833, 12351658, 12612076, 15184390, 15749833, 15802604, 16126728, 16129692, 16319058, 16603398, 16938294, 17000764, 17568778, 17977820, 18037881, 18266467, 19422324, 19820708, 20098747, 20434986, 21903422, 23104095, 23986494, 24266532, 24618592, 25286246, 25400026, 25852190, 26496610, 29111346, 30561431, 33961781, 35271311, 9751060, 12657630, 18691976, 24369075, 20211142, 11971901, 11057907, 11864612, 11971985, 12459277, 12486103, 16497931, 16547522, 16611882, 16906147, 17363973, 17693255, 18207244, 18450452, 18583959, 18949366, 19656241, 19815509, 19959994, 20932476, 21455180, 21803029, 22099304, 22605335, 22990857, 23131831, 24469399, 25304104, 27929056, 10837071, 11865184, 15214841, 15218526, 15836773, 16285893, 16970925, 17072322, 17561400, 12709429, 20200955, 21640763, 20345847, 31932854, 17145710]
2. CHUK (Inhibitor of nuclear factor kappa-B kinase subunit alpha) acts on [this gene product] [BioGRID, Cui2007, DIP, HINT, HPRD, InnateDB, IntAct, KEGG, Macrophage, NetPath, PhosphoPoint, SPIKE, Wang; PMID 11877453, 17244613, 21703539, 14743216, 19666608, 20368414, 10968790, 10980203, 12486103, 12612076, 15184390, 15749833, 16126728, 16319058, 16497931, 16583354, 16938294, 17000764, 17363973, 17568778, 17702576, 18266467, 20098747, 20434986, 21903422, 22547678, 23986494, 24618592, 25355947, 26496610, 30561431, 32707033, 33961781, 35271311, 9751060, 12459277, 24369075, 10837071, 11865184, 15214841, 15218526, 15836773, 16285893, 16970925, 17072322, 17561400, 11864612, 12709429, 21640763, 17145710]
3. MAP3K7 (Mitogen-activated protein kinase kinase kinase 7) activates (majority of sources) or inhibits [this gene product] [ACSN, BioGRID, HINT, InnateDB, Macrophage, NetPath, REACH, Reactome, SIGNOR, SPIKE, Sparser, TCRcuration, Wang; PMID 19531477, 17363973, 23986494, 18180283, 15836773, 20038579, 24911653, 16301747, 10391247, 10702308, 11280761, 11325957, 11460167, 11477091, 12620219, 14514672, 14633987, 14660645, 15082531, 15125833, 15327770, 16356855, 16603398, 16799562, 17047224, 17301840, 17363905, 17496917, 18079694, 18223652, 18264787, 18641653, 19161412, 19909372, 20164171, 20300203, 21041997, 21133840, 21232017, 22941947, 23109003, 23681101, 24403530, 24699077, 24958845, 26192618, 29145629, 9744859]
4. ATM (Serine-protein kinase ATM) activates (majority of sources) or inhibits [this gene product] [BioGRID, DOMINO, HINT, InnateDB, Macrophage, PhosphoPoint, PhosphoSite, REACH, SIGNOR, SPIKE, Sparser, dbPTM, iPTMnet, phosphoELM; PMID 19079347, 18583959, 16497931, 16965765, 17967430, 19917246, 20188669, 20932475, 20932476, 21490922, 21872579, 22435563, 23063077, 24957606, 25688671, 27486774, 28626800, 29642643, 32201398]
5. RIPK1 (Receptor-interacting serine/threonine-protein kinase 1) activates [this gene product] [ACSN, HINT, HPRD, InnateDB, IntAct, KEGG, Macrophage, NetPath, PhosphoPoint, SIGNOR, SPIKE, Wang; PMID 16603398, 10880512, 14653779, 16547522, 17702576, 21383699, 21458669, 23104095, 30561431, 32024692, 34876703, 9927690, 10755617, 10980203, 16965765]
6. TRAF6 (TNF receptor-associated factor 6) inhibits [this gene product] [HINT, InnateDB, KEGG, Macrophage, Wang; PMID 15125833, 17135271, 18180283, 18617513, 20529958, 23986494, 25548215, 27695001, 11057907, 12867425, 14695475, 15620648, 17562858, 17728323, 17947236]
7. CYLD (Ubiquitin carboxyl-terminal hydrolase CYLD) inhibits [this gene product] [BioGRID, HINT, HPRD, InnateDB, Lit-BM-17, SPIKE, Wang; PMID 12917689, 12917690, 16627981, 12917691, 15341735, 15870263, 30561431, 31366726, 34610306, 21988832, 22990857, 26802121, 20932475]
8. RNF31 (E3 ubiquitin-protein ligase RNF31) activates [this gene product] [HINT, IntAct, SIGNOR; PMID 19675569, 21455180, 21811235, 23032186, 23986494, 24469399, 30561431, 33215740, 34755089, 35851409, 36192478, 36720498]
9. RIPK2 (Receptor-interacting serine/threonine-protein kinase 2) activates [this gene product] [HINT, HPRD, InnateDB, KEGG, Macrophage, PhosphoPoint, SPIKE, Wang; PMID 10880512, 18079694, 21552281, 10329646, 11087742, 11463746, 15620648, 17947236, 17965022, 16189514]
10. TANK (TRAF family member-associated NF-kappa-B activator) activates [this gene product] [HINT, HPRD, InnateDB, IntAct, Lit-BM-17, SPIKE, Wang; PMID 12133833, 19854139, 21419663, 30561431, 33961781, 17468758, 21988832, 20484576, 25861989, 16189514]
11. CARD11 (Caspase recruitment domain-containing protein 11) acts on [this gene product] [HINT, HPRD, NetPath, Reactome, SPIKE, TCRcuration; PMID 15184390, 17363905, 16301747, 19118383, 16356855, 18223652, 19909372, 23109003, 29145629]
12. TBK1 (Serine/threonine-protein kinase TBK1) acts on [this gene product] [HINT, HPRD, InnateDB, IntAct, Lit-BM-17, NetPath, PhosphoPoint, SPIKE, Wang; PMID 12133833, 14743216, 20098747, 30561431, 33961781, 21903422, 23028469, 26611359, 17145710]
13. TNFAIP3 (Tumor necrosis factor alpha-induced protein 3) inhibits [this gene product] [BioGRID, DOMINO, HINT, HPRD, IntAct, KEGG-MEDICUS, Lit-BM-17, NetPath, SPIKE, Wang; PMID 31585000, 11389905, 10755617, 22099304, 23032186, 30561431, 21988832, 26802121, 20932475]
14. UBE2N (Ubiquitin-conjugating enzyme E2 N) acts on [this gene product] [Macrophage; PMID 11057907, 12867425, 14695475, 15125833, 15620648, 17562858, 17728323, 17947236]
15. GSK3B (Glycogen synthase kinase-3 beta) inhibits [this gene product] [HPRD, Lit-BM-17, NetworKIN, PhosphoPoint, PhosphoSite, RLIMS-P, SIGNOR; PMID 12808104, 17570479, 25241761, 27929056, 12657630, 17977820, 31932854]
16. IRAK1 (Interleukin-1 receptor-associated kinase 1) activates [this gene product] [HINT, HPRD, InnateDB, Wang; PMID 11583588, 17997719, 18180283, 18347055, 21220427, 23104095, 23986494]
17. UBE2V1 (Ubiquitin-conjugating enzyme E2 variant 1) acts on [this gene product] [Macrophage; PMID 11057907, 12867425, 14695475, 15125833, 15620648, 17728323, 17947236]
18. BCL10 (B-cell lymphoma/leukemia 10) activates [this gene product] [BioGRID, HINT, HPRD, InnateDB, IntAct, SIGNOR, SPIKE, Wang; PMID 19897484, 14695475, 15184390, 17363905, 18287044, 27070702]
19. BIRC2 (Baculoviral IAP repeat-containing protein 2) activates [this gene product] [HINT, HPRD, InnateDB, NetPath, SPIKE; PMID 12867425, 22990857, 23524849, 30561431, 19223549, 20301198]
20. MAP3K14 (Mitogen-activated protein kinase kinase kinase 14) activates [this gene product] [BioGRID, HINT, HPRD, InnateDB, IntAct, NetPath, PhosphoPoint, SPIKE, Wang; PMID 9927690, 14743216, 30833792, 32707033, 33961781, 16189514]
21. TNIP1 (TNFAIP3-interacting protein 1) activates [this gene product] [BioGRID, HINT, IntAct, Lit-BM-17, SPIKE; PMID 20010814, 30561431, 21988832, 18212736, 16684768]
22. CHUK+IKBKB+[this gene product] complex inhibits [this gene product] [SIGNOR; PMID 12192055, 12657630, 17977820, 19666475]
23. PARP1 (Poly [ADP-ribose] polymerase 1) acts on [this gene product] [HINT, REACH, SPIKE; PMID 14743216, 25735744, 21135871, 17145710]
24. AKT1 (RAC-alpha serine/threonine-protein kinase) activates (majority of sources) or inhibits [this gene product] [BioGRID, Cui2007, InnateDB, Lit-BM-17, NetPath, Wang; PMID 20837477, 20098747, 17660512]
25. FADD (FAS-associated death domain protein) activates [this gene product] [HINT, HPRD, Wang; PMID 21458669, 30561431, 16227629]
26. NFKB1 (Nuclear factor NF-kappa-B p105 subunit) activates [this gene product] [Cui2007, HINT, HPRD, NetPath, SPIKE, Wang; PMID 14743216, 15043934, 35271311]
27. PIAS4 (E3 SUMO-protein ligase PIAS4) activates [this gene product] [SPIKE; PMID 19917246, 20301198, 20932475]
28. PRKDC (DNA-dependent protein kinase catalytic subunit) inhibits [this gene product] [HINT, PhosphoPoint, PhosphoSite, SIGNOR, SPIKE, Sparser; PMID 14743216, 31932854, 17145710]
29. SRC (Proto-oncogene tyrosine-protein kinase Src) inhibits [this gene product] [HPRD, PhosphoPoint, PhosphoSite, REACH, SIGNOR, SPIKE, iPTMnet; PMID 15749833, 23131831, 17145710]
30. TAB2 (TGF-beta-activated kinase 1 and MAP3K7-binding protein 2) activates [this gene product] [HINT, Lit-BM-17, Wang; PMID 23986494, 17626013, 21988832]
31. TNF (Tumor necrosis factor) activates [this gene product] [HINT, IntAct, Wang; PMID 23032186, 23104095, 30561431]
32. TNFRSF1A (Tumor necrosis factor receptor superfamily member 1A) activates [this gene product] [HINT, HPRD, InnateDB, NetPath, SPIKE, Wang; PMID 10755617, 30561431, 16189514]
33. ATR (Serine/threonine-protein kinase ATR) inhibits [this gene product] [SPIKE; PMID 18583959, 21872579]
34. FGR (Tyrosine-protein kinase Fgr) inhibits [this gene product] [InnateDB, PhosphoSite, REACH, SIGNOR; PMID 20098747, 23131831]
35. FLNA (Filamin-A) activates [this gene product] [SPIKE, Wang; PMID 14743216, 17145710]
36. MAP3K3 (Mitogen-activated protein kinase kinase kinase 3) activates [this gene product] [PhosphoPoint, SPIKE, Wang; PMID 14743216, 17145710]
37. PIDD1 (PIDD1 alternative open reading frame protein) activates [this gene product] [Macrophage, SPIKE; PMID 16360037, 16965765]
38. PIDD1 (p53-induced death domain-containing protein 1) activates [this gene product] [Macrophage, SPIKE; PMID 16360037, 16965765]
39. TAB1 (TGF-beta-activated kinase 1 and MAP3K7-binding protein 1) activates [this gene product] [HINT, Wang; PMID 23986494, 30561431]
40. TAB3 (TGF-beta-activated kinase 1 and MAP3K7-binding protein 3) activates [this gene product] [HINT, InnateDB, Wang; PMID 15327770, 23986494]
41. TRADD (Tumor necrosis factor receptor type 1-associated DEATH domain protein) activates [this gene product] [HINT, InnateDB, Wang; PMID 17702576, 30561431]
42. TRIM28 (Transcription intermediary factor 1-beta) acts on [this gene product] [PhosphoPoint, SPIKE; PMID 14743216, 17145710]
43. CAMK2D (Calcium/calmodulin-dependent protein kinase type II subunit delta) acts on [this gene product] [PhosphoPoint, SPIKE; PMID 14743216]
44. CASP8 (Caspase-8) activates [this gene product] [HPRD, Wang; PMID 16227629]
45. CDC37+HSP90AA1 complex activates [this gene product] [SPIKE; PMID 18282612]
46. EGLN3 (Prolyl hydroxylase EGLN3) inhibits [this gene product] [SIGNOR; PMID 23732909]
47. FAS (Tumor necrosis factor receptor superfamily member 6) activates [this gene product] [SPIKE, Wang; PMID 14743216]
48. FYN (Tyrosine-protein kinase Fyn) inhibits [this gene product] [PhosphoSite, REACH, SIGNOR; PMID 23131831]
49. IKBKE (Inhibitor of nuclear factor kappa-B kinase subunit epsilon) acts on [this gene product] [InnateDB, Wang, iPTMnet; PMID 17468758]
50. LYN (Tyrosine-protein kinase Lyn) inhibits [this gene product] [PhosphoSite, REACH, SIGNOR; PMID 23131831]
51. MAP3K2 (Mitogen-activated protein kinase kinase kinase 2) activates [this gene product] [InnateDB, Wang; PMID 20098747]
52. MAP4K4 (Mitogen-activated protein kinase kinase kinase kinase 4) activates [this gene product] [SPIKE, Wang; PMID 14743216]
53. PRKCB (Protein kinase C beta type) inhibits [this gene product] [Lit-BM-17, Wang; PMID 20098747]
54. PRKCQ (Protein kinase C theta type) activates [this gene product] [HPRD, PhosphoPoint, Wang; PMID 15802604]
55. PRKN (E3 ubiquitin-protein ligase parkin) activates [this gene product] [SPIKE; PMID 20301198]
56. RPAIN (RPA-interacting protein) activates [this gene product] [KEGG, SPIKE; PMID 14653779]
57. RUSC1 (AP-4 complex accessory subunit RUSC1) activates [this gene product] [InnateDB, SIGNOR; PMID 19365808]
58. SQSTM1 (Sequestosome-1) activates [this gene product] [InnateDB, SPIKE, Wang; PMID 16874300]
59. Signalling regulators without a cited paper, each activates [this gene product]: AGFG1, CCK, DCAF1 [KEGG]; AKT2, AKT3, AZI2, FASLG, HMGB1, IRAK2, LY96, MAP3K1, MAP3K4, MAP3K5, MAP3K6, MAP3K8, MYD88, NGF, NGFR, NOD2, PDPK1, PRKCE, PRKCI, PRKCZ, RPS6KA1, TBKBP1, TIRAP, TLR1, TLR2, TLR4, TLR6, TNFRSF10A, TNFRSF10B, TNFSF10, TRAF2 [Wang]; IRAK4 [KEGG, Wang]; RBCK1+RNF31+SHARPIN [KEGG-MEDICUS]
60. Signalling regulators without a cited paper, each inhibits [this gene product]: GAB2, NTRK1, PEBP1 [Wang]; OTULIN [KEGG-MEDICUS]
61. CTNNB1 (Catenin beta-1) induces transcription of [this gene product] [TFactS; PMID 15473860]
62. E2F4 (Transcription factor E2F4) represses transcription of [this gene product] [ARACNe-GTEx, ORegAnno, PAZAR, DoRothEA confidence A; PMID 22951020]
63. Phosphorylation at Ser8 by GSK3B [PhosphoSite, RLIMS-P; PMID 27929056]
64. Phosphorylation at Ser17 by GSK3B [PhosphoSite]
65. Phosphorylation at Ser31 by IKBKB [HPRD, KEA, PhosphoSite, REACH, SIGNOR, Sparser, dbPTM, phosphoELM; PMID 12657630, 20345847]; GSK3B [KEA, PhosphoSite; PMID 17570479]
66. Phosphorylation at Ser43 by IKBKB [HPRD, KEA, PhosphoNetworks, PhosphoSite, REACH, SIGNOR, Sparser, dbPTM, phosphoELM; PMID 12657630, 17977820, 20345847, 31932854]; CHUK [SIGNOR; PMID 17977820]; [this gene product] [SIGNOR; PMID 17977820]; PRKDC [PhosphoSite, SIGNOR, Sparser; PMID 31932854]; GSK3B [PhosphoSite]
67. Phosphorylation at Ser68 by IKBKB [PhosphoSite, SIGNOR; PMID 17977820]; CHUK [SIGNOR; PMID 17977820]; [this gene product] [SIGNOR; PMID 17977820]
68. Phosphorylation at Ser85 by ATM [KEA, PhosphoSite, REACH, SIGNOR, Sparser, dbPTM, phosphoELM; PMID 16497931, 17967430, 19917246, 20188669, 20932475, 20932476, 21490922, 21872579, 22435563, 23063077, 24957606, 25688671, 27486774, 28626800, 29642643, 32201398]; CHUK [REACH, SIGNOR; PMID 18201555, 17977820]; [this gene product] [REACH, SIGNOR; PMID 18201555, 17977820]; IKBKB [PhosphoSite, SIGNOR; PMID 17977820]
69. Phosphorylation at Ser99 by IKBKB [HPRD, PhosphoSite, phosphoELM]
70. Phosphorylation at Ser111 by IKBKB [HPRD, PhosphoSite, phosphoELM]
71. Phosphorylation at Ser136 by IKBKB [PhosphoSite]
72. Phosphorylation at Ser153 by ATM [PhosphoSite, phosphoELM]; IKBKB [PhosphoSite, phosphoELM]
73. Phosphorylation at Tyr374 by SRC [PhosphoSite, REACH, SIGNOR; PMID 23131831]; LYN [PhosphoSite, REACH, SIGNOR; PMID 23131831]; FYN [PhosphoSite, REACH, SIGNOR; PMID 23131831]; FGR [PhosphoSite, REACH, SIGNOR; PMID 23131831]
74. Phosphorylation at Ser376 by IKBKB [HPRD, KEA, PhosphoSite, REACH, RLIMS-P, SIGNOR, Sparser, dbPTM, phosphoELM; PMID 12657630, 18691976, 11971901, 20345847]; CHUK [SIGNOR; PMID 12657630]; [this gene product] [SIGNOR; PMID 12657630]
75. Phosphorylation at Ser444 by IKBKB [HPRD, PhosphoSite, phosphoELM]
76. Binding partners, no direction known: ACTG1 [HINT, SPIKE; PMID 14743216, 30561431]; ADAP2 [InnateDB, Lit-BM-17; PMID 20098747]; AMMECR1L [InnateDB, Lit-BM-17; PMID 20098747]; ARGLU1 [InnateDB, Lit-BM-17; PMID 20098747]; ARL6IP4 [InnateDB, Lit-BM-17; PMID 20098747]; ARPP19 [InnateDB, Lit-BM-17; PMID 20098747]; ATG16L1 [InnateDB, SPIKE; PMID 14743216, 17145710]; BRME1 [InnateDB, Lit-BM-17; PMID 20098747]; C19orf12 [InnateDB, Lit-BM-17; PMID 20098747]; CALB1 [InnateDB, IntAct, Lit-BM-17; PMID 20098747]; CARD10 [HPRD, InnateDB, Lit-BM-17; PMID 15184390]; CARD8 [HPRD, SPIKE; PMID 11551959]; CDC37 [HINT, HPRD, InnateDB, IntAct, Macrophage, NetPath, SPIKE, Wang; PMID 11864612, 14743216, 24618592, 26496610, 33961781, 16970925, 17072322, 17145710]; CDK2 [InnateDB, IntAct, Lit-BM-17; PMID 20098747]; CETN3 [InnateDB, Lit-BM-17; PMID 20098747]; CNOT7 [InnateDB, Lit-BM-17; PMID 20098747]; COPS3 [HPRD, Lit-BM-17, NetPath, SPIKE; PMID 11418127, 16189514]; CREBBP [HPRD, InnateDB, Lit-BM-17, SPIKE; PMID 14597638, 17145710]; CUEDC1 [InnateDB, Lit-BM-17; PMID 20098747]; DAPK1 [InnateDB, Lit-BM-17; PMID 20098747]; DDX19B [InnateDB, Lit-BM-17; PMID 20098747]; DYNC1LI1 [InnateDB, Lit-BM-17; PMID 20026645]; EGFR [HINT, Lit-BM-17; PMID 24658140, 25402006]; EPAS1 [HINT, SPIKE; PMID 15653678, 26500060]; EPHA4 [InnateDB, Lit-BM-17; PMID 20098747]; ERC1 [Macrophage, Wang; PMID 15218148, 15218526, 15371334, 16497931, 16970925, 17072322]; FLT3 [InnateDB, Lit-BM-17; PMID 20098747]; FLT4 [InnateDB, Lit-BM-17; PMID 20098747]; FRMD8 [InnateDB, Lit-BM-17; PMID 20098747]; GADD45G [InnateDB, Lit-BM-17; PMID 20098747]
77. Binding partners, no direction known: GADD45GIP1 [InnateDB, Lit-BM-17; PMID 20098747]; GEMIN2 [InnateDB, Lit-BM-17; PMID 20098747]; GIT2 [InnateDB, IntAct, Lit-BM-17; PMID 21988832]; GRK4 [InnateDB, Lit-BM-17; PMID 20098747]; GYG2 [InnateDB, Lit-BM-17; PMID 20098747]; H1-0 [InnateDB, Lit-BM-17; PMID 20098747]; HSP90AA1 [HINT, HPRD, InnateDB, IntAct, Macrophage, NetPath, SPIKE, Wang; PMID 11864612, 14743216, 33961781, 16970925, 17072322, 16189514]; HSP90AB1 [HINT, HPRD, InnateDB, IntAct, NetPath, SPIKE, Wang; PMID 14743216, 24618592, 26496610, 33961781, 17145710]; HSPA1A [HPRD, InnateDB, SPIKE; PMID 11877453, 14743216, 16713569]; [this gene product] [DIP, HINT, HPRD, InnateDB, IntAct, Lit-BM-17, NetPath; PMID 18462684, 12435599, 12612076, 14743216, 17000764, 17030804, 18538660, 19185524, 19422324, 24266532, 29111346, 30561431, 30814588, 32726587, 35851409, 15870263, 16603398, 16818647, 18617513, 20211142, 21988832, 16611882, 21803029, 23131831, 26802121, 11418127, 14754897, 16301747, 17184772]; ITK [InnateDB, Lit-BM-17; PMID 20098747]; JAK3 [InnateDB, Lit-BM-17; PMID 20098747]; KRT18 [InnateDB, Lit-BM-17; PMID 21988832]; KRT8 [HINT, InnateDB, Lit-BM-17; PMID 20098747, 21988832]; LCK [InnateDB, Lit-BM-17; PMID 20098747]; LMCD1 [InnateDB, Lit-BM-17; PMID 20098747]; LPXN [InnateDB, Lit-BM-17; PMID 20098747]; LUC7L2 [InnateDB, Lit-BM-17; PMID 20098747]; LZIC [InnateDB, Lit-BM-17; PMID 20098747]; MALT1 [BioGRID, HINT, IntAct, SPIKE; PMID 19494296, 17948050, 18931663, 27070702]; MCM10 [InnateDB, Lit-BM-17; PMID 20098747]; MCM7 [HINT, InnateDB, IntAct, Lit-BM-17, SPIKE; PMID 14743216, 20098747, 17145710]; MYL5 [InnateDB, Lit-BM-17; PMID 20098747]; MZT2A [InnateDB, Lit-BM-17; PMID 20098747]; NAP1L5 [InnateDB, Lit-BM-17; PMID 20098747]; NCOA3 [HPRD, InnateDB, SPIKE; PMID 11971985, 17145710]; NECAB3 [InnateDB, Lit-BM-17; PMID 20098747]; NFKB2 [HPRD, NetPath, SPIKE, Wang; PMID 14743216, 17145710]; NHP2 [InnateDB, Lit-BM-17; PMID 20098747]; NRARP [InnateDB, Lit-BM-17; PMID 20098747]
78. Binding partners, no direction known: NRBF2 [InnateDB, Lit-BM-17; PMID 20098747]; NTMT1 [InnateDB, Lit-BM-17; PMID 20098747]; ODAM [InnateDB, Lit-BM-17; PMID 20098747]; PDCL [InnateDB, Lit-BM-17; PMID 20098747]; PHF7 [InnateDB, Lit-BM-17; PMID 20098747]; PIM2 [InnateDB, Lit-BM-17; PMID 20098747]; PLEKHJ1 [InnateDB, Lit-BM-17; PMID 20098747]; PNMA8A [InnateDB, Lit-BM-17; PMID 20098747]; PPM1B [HPRD, InnateDB, SPIKE; PMID 14585847, 16189514]; PPP2CA [HINT, IntAct; PMID 16126728, 16129692]; PRKD3 [InnateDB, Lit-BM-17; PMID 20098747]; PSMA3 [InnateDB, Lit-BM-17; PMID 20098747]; RBCK1 [HINT, InnateDB, IntAct, Lit-BM-17; PMID 19675569, 20098747, 21455180, 21709223, 21811235, 23032186, 23986494, 23732909, 27893701]; RBM34 [InnateDB, Lit-BM-17; PMID 20098747]; RET [InnateDB, Lit-BM-17; PMID 20098747]; RNF11 [HPRD, SPIKE; PMID 15231748, 16189514]; RNF7 [InnateDB, Lit-BM-17; PMID 20098747]; RPAP3 [BioGRID, InnateDB, Lit-BM-17; PMID 21184742, 20098747]; RPL41 [InnateDB, Lit-BM-17; PMID 20098747]; RPS27A [DIP, SPIKE; PMID 17101977, 19675569, 21455180, 21455181, 14743216]; SCLT1 [InnateDB, Lit-BM-17; PMID 20098747]; SENP2 [HINT, InnateDB, Lit-BM-17; PMID 20098747, 21777808]; SEPTIN9 [InnateDB, Lit-BM-17; PMID 20098747]; SGK1 [InnateDB, Lit-BM-17; PMID 20098747]; SHARPIN [HINT, InnateDB, IntAct; PMID 21455180, 21709223, 23032186, 23986494, 30561431]; SHTN1 [InnateDB, Lit-BM-17; PMID 20098747]; SNW1 [BioGRID, HuRI, IntAct; PMID 32805409, 20211142, 32296183]; SRPK1 [InnateDB, Lit-BM-17; PMID 20098747]; STK25 [InnateDB, Lit-BM-17; PMID 20098747]; SYT1 [InnateDB, IntAct, Lit-BM-17; PMID 20098747]
79. Binding partners, no direction known: TBC1D7 [InnateDB, Lit-BM-17; PMID 20098747]; TCEANC [InnateDB, Lit-BM-17; PMID 20098747]; TCP10L [InnateDB, Lit-BM-17; PMID 20098747]; TCP11 [InnateDB, Lit-BM-17; PMID 20098747]; TCP11L1 [InnateDB, Lit-BM-17; PMID 20098747]; TEK [InnateDB, Lit-BM-17; PMID 20098747]; TMA16 [InnateDB, Lit-BM-17; PMID 20098747]; TNIP2 [HINT, HPRD, InnateDB, IntAct, Lit-BM-17, SPIKE; PMID 14653779, 30561431, 21988832]; TPT1 [InnateDB, Lit-BM-17; PMID 20098747]; TRAF1 [NetPath, Wang; PMID 12709429]; TRAF3IP2 [BioGRID, HPRD, SPIKE; PMID 10962024, 10962033, 16189514]; TRIM14 [BioGRID, InnateDB; PMID 31070748, 24379373]; TRIM41 [InnateDB, Lit-BM-17; PMID 20098747]; TRPC4AP [HPRD, InnateDB, SPIKE; PMID 14585990, 16189514]; TSLP [InnateDB, Lit-BM-17; PMID 20098747]; TTYH2 [InnateDB, Lit-BM-17; PMID 20098747]; TXLNA [HPRD, InnateDB, NetPath, SPIKE, Wang; PMID 14743216, 17145710]; TYRO3 [InnateDB, Lit-BM-17; PMID 20098747]; UBA52 [DIP, HINT; PMID 17101977, 19675569, 21455180, 21455181]; UBB [DIP, HPRD, SPIKE; PMID 17101977, 19675569, 21455180, 21455181, 14695475, 16267042, 16189514]; UBC [BioGRID, DIP, HINT, InnateDB, IntAct, Lit-BM-17, SPIKE; PMID 21153314, 21622647, 25736757, 25736758, 27669734, 28939760, 32726587, 17101977, 19675569, 21455180, 21455181, 14743216, 16603398, 16874300, 17363905, 17702576, 18212736, 19033441, 19185524, 19285159, 19303852, 19373254, 19422324, 19763089, 21113135, 21212807, 21862579, 22099304, 22605335, 23746843, 23986494, 25296760, 25409927, 26740240, 28190767, 28319114, 29111346, 32019898, 32410369, 35851409, 36720498, 21803029, 21811235, 23807287]; USP7 [BioGRID, InnateDB; PMID 24832601, 18952891]; WDR5 [InnateDB, Lit-BM-17; PMID 20098747]; ZFAND5 [HPRD, NetPath, SPIKE; PMID 14754897, 16189514]

Intercellular roles and location: intracellular
NetPath pathways: B cell receptor (BCR); Interleukin-1 (IL-1); Leptin; Receptor activator of nuclear factor kappa-B ligand (RANKL); Tumor necrosis factor (TNF) alpha
SignaLink pathways: B-cell receptor; T-cell receptor; Toll-like receptor

Target: IKBKG
Identifier: Q9Y6K9
Protein name: NF-kappa-B essential modulator